Efemp2 (MGI:MGI:1891209)
GO-CAM causal activity model. Organism: Mus musculus.

Annotated activities:
- Efemp2 acts causally upstream of or within artery development [PMID 19855011]
- Efemp2 acts causally upstream of or within elastic fiber assembly [PMID 19855011]
- Efemp2 has protein binding; input Lox [PMID 19855011]
Other statements:
- Efemp2 (located in extracellular matrix) [PMID 10982184]